Ubiquinone biosynthesis in Brucella abortus biovar 1 (strain 9-941)

Class: Cofactor biosynthesis

Member: Ubiquinone/menaquinone biosynthesis C-methyltransferase UbiE, gene ubiE (BruAb2_1006), UniProt Q576Q0, EC 2.1.1.163, 2.1.1.201
  a 2-demethylmenaquinol + S-adenosyl-L-methionine = a menaquinol + S-adenosyl-L-homocysteine + H(+) [RHEA:42640]
  a 2-methoxy-6-(all-trans-polyprenyl)benzene-1,4-diol + S-adenosyl-L-methionine = a 5-methoxy-2-methyl-3-(all-trans-polyprenyl)benzene-1,4-diol + S-adenosyl-L-homocysteine + H(+) [RHEA:28286]
  Evidence for the pathway: by sequence model
